MNXR168953: lipid IVA palmitoyltransferase

Reaction: a 2-acyl-sn-glycero-3-phosphocholine (MNXM1108087) + hepta-acyl lipid A (E. coli) (MNXM737467) = lipid A (E. coli) (MNXM4655) + a 1-hexadecanoyl-2-acyl-sn-glycero-3-phosphocholine (MNXM727588)
Not balanced or not checked.
EC numbers: 2.3.1.251 (lipid IVA palmitoyltransferase)

The same reaction in each source database:
- Rhea 46864: lipid A (E. coli) + a 1-hexadecanoyl-2-acyl-sn-glycero-3-phosphocholine = hepta-acyl lipid A (E. coli) + a 2-acyl-sn-glycero-3-phosphocholine
